An enzyme

Reaction
O-phospho-L-serine + sulfite = L-cysteate + phosphate

Reactions in KEGG
O-Phospho-L-serine + Sulfite <=> L-Cysteate + Orthophosphate (R09530)

Substrates
O-phospho-L-serine; sulfite

Products
L-cysteate; phosphate

The enzyme described above: cysteate synthase
EC 2.5.1.76
Class: Transferases > Transferring alkyl or aryl groups, other than methyl groups > Transferring alkyl or aryl groups, other than methyl groups (only sub-subclass identified to date)
Systematic name: sulfite:O-phospho-L-serine sulfonotransferase (phosphate-hydrolysing, L-cysteate-forming)
Also called: sulfite:O-phospho-L-serine sulfotransferase (phosphate-hydrolysing, L-cysteate-forming)

Comment
A pyridoxal-phosphate protein. It is highly specific for O-phospho-L-serine and sulfite. The reaction proceeds through a dehydroalanine (2-aminoacrylic acid) intermediate. The enzyme from Methanosarcina acetivorans is evolutionarily related to threonine synthase (EC 4.2.3.1), but the reaction is more similar to that of O-phosphoserine sulfhydrylase (EC 2.5.1.65).

Orthologs
cysteate synthase (K15527)

History
EC 2.5.1.76 created 2009

References
Graham DE et al. Convergent evolution of coenzyme M biosynthesis in the Methanosarcinales: cysteate synthase evolved from an ancestral threonine synthase. Biochem J 424:467-78 (2009) PMID:19761441
